# AR-TRAM1 complex

Organism: Homo sapiens
Source: CORUM
Cell line: HeLa cells
Purification: two hybrid; gst pull down
Reference: PMID 10965917

Among the naturally occurring steroids in mammals, the androgen receptor (AR) has highest affinity for dihydrotestosterone (DHT). However, at concentrations of progesterone and estradiol high enough to induce AR transactivation, TRAM1 functions as a transcriptional coactivator. Interaction between AR and TRAM1 is strongly enhanced by androgens. TRAM1 was also shown to be a glucocorticoid receptor coactivator.

Subunits (2):
- TRAM1 (translocation associated membrane protein 1): Translocating chain-associated membrane protein 1
- AR (androgen receptor): Androgen receptor

Functions: nucleus; response to testosterone; positive regulation of DNA-templated transcription; cellular response to steroid hormone stimulus
Drugs: Using luciferase reporter gene experiments in CV-1 cells, it was shown that testosterone and (the non-FDA approved drug) dihydrotestosterone (DHT) increase the activity of the AR-TRAM1 complex (PMID: 10965917). Hydroxyflutamide inhibits the activity of the complex.
